Reaction: Reduced coenzyme F420 + 5,10-Methylenetetrahydromethanopterin <-> Coenzyme F420 + 5-Methyl-5,6,7,8-tetrahydromethanopterin (SABIO-RK)

Methanopyrus kandleri: 5,10-methylenetetrahydromethanopterin reductase (EC 1.5.98.2), mer (Q8TXY4). Source: Purification and properties of N5,N10-methylenetetrahydromethanopterin reductase (coenzyme F420-dependent) from the extreme thermophile Methanopyrus kandleri (PMID 1953299).
  - 5,10-Methylenetetrahydromethanopterin + Reduced coenzyme F420 => 5-Methyl-5,6,7,8-tetrahydromethanopterin + Coenzyme F420; rate law Ternary Complex Mechanism; pH 6.8, 65 °C; Km(Reduced coenzyme F420) 3.7e-06 to 4e-06 M, Vmax 0.006417 to 0.00725 katal g^-1, Km(5,10-Methylenetetrahydromethanopterin) 6e-06 to 7e-06 M, kcat 275 s^-1, concentration(5,10-Methylenetetrahydromethanopterin) 2e-06 to 1.1e-05 M, concentration(Reduced coenzyme F420) 0 to 1.4e-05 M